# Cytochrome b (UniProt Q3S216, BMDBP01544)

Organism: Bos taurus
Type: enzyme
General function: Energy production and conversion
Specific function: Component of the ubiquinol-cytochrome c reductase complex (complex III or cytochrome b-c1 complex) that is part of the mitochondrial respiratory chain. The b-c1 complex mediates electron transfer from ubiquinol to cytochrome c. Contributes to the generation of a proton gradient across the mitochondrial membrane that is then used for ATP synthesis.

## Associated metabolites
Heme